Pathway figure: Microbiota influences metabolic programmes within the gut
Paper: Circadian Host-Microbiome Interactions in Immunity. Thomas D. Butler, et al. Front Immunol. 2020;11:1783. PMC7456996, F5
Possible Homo sapiens genes, matched automatically to the figure's text: NFIL3, IL22RA1, IL22, IL23A

Caption: The microbiota influences metabolic programmes within the gut. Signals derived from gram-negative flagellated bacteria resident within a healthy microbiome activate toll-like receptors on lamina propria CD11c+ dendritic cells and induce IL23 secretion. In response to increased IL23 levels, ILC3s signal to intestinal epithelial cells via IL22, which activates a STAT3 signaling pathway to repress rev-erbα expression, with subsequent de-repression of nfil3 transcription. Increased nfil3 expression drives circadian lipid homeostasis and development of ILCs and Th17 cells, promoting intestinal homeostasis. DC, dendritic cell. ILC, innate lymphoid cell, STAT, signal transducer and activator of transcription.
